Organism: Homo sapiens (Human)

Member: Sterol 26-hydroxylase, mitochondrial, gene CYP27A1, UniProt Q02318, EC 1.14.15.15
  5beta-cholestane-3alpha,7alpha,12alpha-triol + 6 reduced [adrenodoxin] + 3 O2 + 5 H(+) => (25R)-3alpha,7alpha,12alpha-trihydroxy-5beta-cholestan-26-oate + 6 oxidized [adrenodoxin] + 4 H2O [RHEA:34631] PMID:11412116, PMID:1708392, PMID:2019602, PMID:9186905, PMID:9790667, PMID:7915755
  cholestanol + 2 reduced [adrenodoxin] + O2 + 2 H(+) => (25R)-26-hydroxycholestanol + 2 oxidized [adrenodoxin] + H2O [RHEA:53812] PMID:28190002
  (25R)-3beta-hydroxycholest-5-en-7-one-26-al + 2 reduced [adrenodoxin] + O2 + H(+) => (25R)-3beta-hydroxycholest-5-en-7-one-26-oate + 2 oxidized [adrenodoxin] + H2O [RHEA:47380] PMID:21411718
  (25R)-3beta,26-dihydroxycholest-5-en-7-one + 2 reduced [adrenodoxin] + O2 + 2 H(+) => (25R)-3beta-hydroxycholest-5-en-7-one-26-al + 2 oxidized [adrenodoxin] + 2 H2O [RHEA:47376] PMID:21411718
  7-oxocholesterol + 2 reduced [adrenodoxin] + O2 + 2 H(+) => (25R)-3beta,26-dihydroxycholest-5-en-7-one + 2 oxidized [adrenodoxin] + H2O [RHEA:47344] PMID:21411718
  calciol + 2 reduced [adrenodoxin] + O2 + 2 H(+) => calcidiol + 2 oxidized [adrenodoxin] + H2O [RHEA:46588] PMID:15465040
  (25R)-5beta-cholestane-3alpha,7alpha,12alpha,26-tetrol + 2 reduced [adrenodoxin] + O2 + 2 H(+) => (25R)-3alpha,7alpha,12alpha-trihydroxy-5beta-cholestan-26-al + 2 oxidized [adrenodoxin] + 2 H2O [RHEA:40231] PMID:11412116, PMID:1708392, PMID:7915755
  2 reduced [adrenodoxin] + cholesterol + O2 + 2 H(+) => (25R)-cholest-5-ene-3beta,26-diol + 2 oxidized [adrenodoxin] + H2O [RHEA:46400] PMID:12077124, PMID:21411718, PMID:9660774
  (25R)-3beta,4beta-dihydroxycholest-5-en-26-al + 2 reduced [adrenodoxin] + O2 + H(+) => (25R)-3beta,4beta-dihydroxycholest-5-en-26-oate + 2 oxidized [adrenodoxin] + H2O [RHEA:46436] PMID:12077124
  (25R)-4beta,26-dihydroxycholesterol + 2 reduced [adrenodoxin] + O2 + 2 H(+) => (25R)-3beta,4beta-dihydroxycholest-5-en-26-al + 2 oxidized [adrenodoxin] + 2 H2O [RHEA:46432] PMID:12077124
  4beta-hydroxycholesterol + 2 reduced [adrenodoxin] + O2 + 2 H(+) => (25R)-4beta,26-dihydroxycholesterol + 2 oxidized [adrenodoxin] + H2O [RHEA:46428] PMID:12077124
  (25R)-3beta-hydroxy-5-cholesten-26-al + 2 reduced [adrenodoxin] + O2 + H(+) => (25R)-3beta-hydroxy-5-cholestenoate + 2 oxidized [adrenodoxin] + H2O [RHEA:45236] PMID:12077124, PMID:9660774
  (25R)-cholest-5-ene-3beta,26-diol + 2 reduced [adrenodoxin] + O2 + 2 H(+) => (25R)-3beta-hydroxy-5-cholesten-26-al + 2 oxidized [adrenodoxin] + 2 H2O [RHEA:46092] PMID:12077124, PMID:9660774
  (25R)-3alpha,7alpha,12alpha-trihydroxy-5beta-cholestan-26-al + 2 reduced [adrenodoxin] + O2 + H(+) => (25R)-3alpha,7alpha,12alpha-trihydroxy-5beta-cholestan-26-oate + 2 oxidized [adrenodoxin] + H2O [RHEA:34627] PMID:11412116, PMID:1708392, PMID:7915755
  5beta-cholestane-3alpha,7alpha,12alpha-triol + 2 reduced [adrenodoxin] + O2 + 2 H(+) => (25R)-5beta-cholestane-3alpha,7alpha,12alpha,26-tetrol + 2 oxidized [adrenodoxin] + H2O [RHEA:14373] PMID:11412116, PMID:1708392, PMID:7915755
  Cofactors: heme
  Location: Mitochondrion inner membrane; Peripheral membrane protein
  Evidence for the pathway: curator inference (PMID:12077124, PMID:9660774)
Member: 24-hydroxycholesterol 7-alpha-hydroxylase, gene CYP39A1, UniProt Q9NYL5, EC 1.14.14.26
  (24S)-hydroxycholesterol + reduced [NADPH--hemoprotein reductase] + O2 => (24S)-7alpha-dihydroxycholesterol + oxidized [NADPH--hemoprotein reductase] + H2O + H(+) [RHEA:46124] PMID:25201972
  Cofactors: heme
  Location: Endoplasmic reticulum membrane; Multi-pass membrane protein. Microsome membrane; Multi-pass membrane protein
  Function: A cytochrome P450 monooxygenase involved in neural cholesterol clearance through bile acid synthesis (PubMed:10748047, PubMed:25201972). Catalyzes 7-alpha hydroxylation of (24S)-hydroxycholesterol, a neural oxysterol that is metabolized to bile acids in the liver (PubMed:10748047, PubMed:25201972). Mechanistically, uses molecular oxygen inserting one oxygen atom into a substrate, and reducing the second into a water molecule, with two electrons provided by NADPH via cytochrome P450 reductase (CPR; NADPH-ferrihemoprotein reductase) (PubMed:10748047, PubMed:25201972).
  Evidence for the pathway: curator inference (PMID:25201972)
Member: Cholesterol 24-hydroxylase, gene CYP46A1, UniProt Q9Y6A2, EC 1.14.14.25
  cholesterol + reduced [NADPH--hemoprotein reductase] + O2 => (24S)-hydroxycholesterol + oxidized [NADPH--hemoprotein reductase] + H2O + H(+) [RHEA:22716] PMID:10377398, PMID:14640697, PMID:18621681, PMID:25017465
  cholestanol + reduced [NADPH--hemoprotein reductase] + O2 => (24S)-hydroxycholestanol + oxidized [NADPH--hemoprotein reductase] + H2O + H(+) [RHEA:53808] PMID:28190002
  7-dehydrocholesterol + reduced [NADPH--hemoprotein reductase] + O2 => cholesta-5,7-dien-3beta,24S-diol + oxidized [NADPH--hemoprotein reductase] + H2O + H(+) [RHEA:53244] PMID:25017465
  7-dehydrocholesterol + reduced [NADPH--hemoprotein reductase] + O2 => cholesta-5,7-dien-3beta,25-diol + oxidized [NADPH--hemoprotein reductase] + H2O + H(+) [RHEA:53240] PMID:25017465
  desmosterol + reduced [NADPH--hemoprotein reductase] + O2 => (24Z),26-hydroxydesmosterol + oxidized [NADPH--hemoprotein reductase] + H2O + H(+) [RHEA:53236] PMID:25017465
  desmosterol + reduced [NADPH--hemoprotein reductase] + O2 => (24S)-25-epoxycholesterol + oxidized [NADPH--hemoprotein reductase] + H2O + H(+) [RHEA:53232] PMID:25017465
  4beta-hydroxycholesterol + reduced [NADPH--hemoprotein reductase] + O2 => 4beta,24S-dihydroxycholesterol + oxidized [NADPH--hemoprotein reductase] + H2O + H(+) [RHEA:46392] PMID:12077124
  (24S)-hydroxycholesterol + reduced [NADPH--hemoprotein reductase] + O2 => (24S,25R)-24,26-dihydroxycholesterol + oxidized [NADPH--hemoprotein reductase] + H2O + H(+) [RHEA:46388] PMID:14640697
  (24S)-hydroxycholesterol + reduced [NADPH--hemoprotein reductase] + O2 => 24S,25-dihydroxycholesterol + oxidized [NADPH--hemoprotein reductase] + H2O + H(+) [RHEA:46384] PMID:14640697, PMID:18621681
  7alpha-hydroxycholesterol + reduced [NADPH--hemoprotein reductase] + O2 => (24S)-7alpha-dihydroxycholesterol + oxidized [NADPH--hemoprotein reductase] + H2O + H(+) [RHEA:46380] PMID:14640697
  progesterone + reduced [NADPH--hemoprotein reductase] + O2 => 17alpha-hydroxyprogesterone + oxidized [NADPH--hemoprotein reductase] + H2O + H(+) [RHEA:46308] PMID:14640697
  testosterone + reduced [NADPH--hemoprotein reductase] + O2 => 16beta,17beta-dihydroxyandrost-4-en-3-one + oxidized [NADPH--hemoprotein reductase] + H2O + H(+) [RHEA:46304] PMID:14640697
  testosterone + reduced [NADPH--hemoprotein reductase] + O2 => 2-hydroxytestosterone + oxidized [NADPH--hemoprotein reductase] + H2O + H(+) [RHEA:46300] PMID:14640697
  testosterone + reduced [NADPH--hemoprotein reductase] + O2 => 6beta,17beta-dihydroxyandrost-4-en-3-one + oxidized [NADPH--hemoprotein reductase] + H2O + H(+) [RHEA:46296] PMID:14640697
  Cofactors: heme
  Location: Endoplasmic reticulum membrane; Single-pass membrane protein. Microsome membrane; Single-pass membrane protein. Postsynapse. Presynapse. Cell projection, dendrite
  Evidence for the pathway: curator inference (PMID:14640697)
Member: Cytochrome P450 7A1, gene CYP7A1, UniProt P22680, EC 1.14.14.26, 1.14.14.23
  cholesterol + reduced [NADPH--hemoprotein reductase] + O2 => 7alpha-hydroxycholesterol + oxidized [NADPH--hemoprotein reductase] + H2O + H(+) [RHEA:21812] PMID:11013305, PMID:12077124, PMID:2384150
  4beta-hydroxycholesterol + reduced [NADPH--hemoprotein reductase] + O2 => 4beta,7alpha-dihydroxycholesterol + oxidized [NADPH--hemoprotein reductase] + H2O + H(+) [RHEA:46120] PMID:12077124
  lathosterol + reduced [NADPH--hemoprotein reductase] + O2 => 7alpha,8alpha-epoxy-5alpha-cholestan-3beta-ol + oxidized [NADPH--hemoprotein reductase] + H2O + H(+) [RHEA:53256] PMID:21813643
  lathosterol + reduced [NADPH--hemoprotein reductase] + O2 => 5alpha-cholestan-7-oxo-3beta-ol + oxidized [NADPH--hemoprotein reductase] + H2O + H(+) [RHEA:53252] PMID:21813643
  7-dehydrocholesterol + reduced [NADPH--hemoprotein reductase] + O2 => 7-oxocholesterol + oxidized [NADPH--hemoprotein reductase] + H2O + H(+) [RHEA:53248] PMID:21813643
  (24S)-hydroxycholesterol + reduced [NADPH--hemoprotein reductase] + O2 => (24S)-7alpha-dihydroxycholesterol + oxidized [NADPH--hemoprotein reductase] + H2O + H(+) [RHEA:46124] PMID:11013305
  (24R)-hydroxycholesterol + reduced [NADPH--hemoprotein reductase] + O2 => (24R)-7alpha-dihydroxycholesterol + oxidized [NADPH--hemoprotein reductase] + H2O + H(+) [RHEA:16093] PMID:11013305
  Cofactors: heme
  Location: Endoplasmic reticulum membrane; Single-pass membrane protein. Microsome membrane; Single-pass membrane protein
  Function: A cytochrome P450 monooxygenase involved in the metabolism of endogenous cholesterol and its oxygenated derivatives (oxysterols) (PubMed:11013305, PubMed:12077124, PubMed:19965590, PubMed:21813643, PubMed:2384150). Mechanistically, uses molecular oxygen inserting one oxygen atom into a substrate, and reducing the second into a water molecule, with two electrons provided by NADPH via cytochrome P450 reductase (CPR; NADPH-ferrihemoprotein reductase) (PubMed:11013305, PubMed:12077124, PubMed:19965590, PubMed:21813643, PubMed:2384150). Functions as a critical regulatory enzyme of bile acid biosynthesis and cholesterol homeostasis. Catalyzes the hydroxylation of carbon hydrogen bond at 7-alpha position of cholesterol, a rate-limiting step in cholesterol catabolism and bile acid biosynthesis (PubMed:12077124, PubMed:19965590, PubMed:2384150). 7-alpha hydroxylates several oxysterols, including 4beta-hydroxycholesterol and 24-hydroxycholesterol (PubMed:11013305, PubMed:12077124). Catalyzes the oxidation of the 7,8 double bond of 7-dehydrocholesterol and lathosterol with direct and predominant formation of the 7-keto derivatives (PubMed:21813643).
  Evidence for the pathway: curator inference (PMID:11013305, PMID:12077124, PMID:2384150)

Pathway: cholesterol degradation (steroid metabolism) in Homo sapiens (Human).
